Dentin sialophosphoprotein (gene DSPP, UniProt Q9NZW4, HMDBP07662, locus 4q21.3); also called DPP, DSP, Dentin phosphophoryn, Dentin phosphoprotein, Dentin sialoprotein

Organism: Homo sapiens
Location: Secreted; extracellular space; extracellular matrix
General function: Replication, recombination and repair
Specific function: DSP may be an important factor in dentinogenesis. DPP may bind high amount of calcium and facilitate initial mineralization of dentin matrix collagen as well as regulate the size and shape of the crystals

Associated metabolites:
Calcium

References:
PMID 15815621, PMID 17033625, PMID 10706475, PMID 9879917, PMID 11175779, PMID 11175790, PMID 12354781, PMID 14758537, PMID 15592686, PMID 17627120